Regulon: Caur_3587 regulon
Species: Roseiflexus sp. RS-1
Database: RegPrecise 3
Regulator family: ArsR
Regulator locus tag: RoseRS_1223
Regulog: Caur_3587 - Chloroflexia
Regulator type: Transcription factor
Regulation mode: repressor
Size: 2 genes in 2 operons
Method: comparative genomics reconstruction; positions are relative to the first gene's start codon

Regulated operons:
- ubiE. Site: ATATTGATGATCTTCAATAT at -71 (score 6.5). Genes: ubiE (RoseRS_1224): SAM-dependent methyltransferase DSY4148 (UbiE paralog).
- Caur_3587. Site: ATATTGACATTCTTCAATAT at -22 (score 6.5). Genes: Caur_3587 (RoseRS_1223): transcriptional regulator, ArsR family.
